Text mining of the figure suggests these Homo sapiens genes: MT-TA, RHEB, LSS, HMGCR, SQLE, PDP1, RHOA, RAP2B, RAP2C

Caption: Mevalonate pathway (; ). Explanation of the pathway is described in the main text. Changes in carbon numbers are denoted by the right side of the molecules. The enzymes focused on in this review are indicated in red. The known inhibitors for enzymes are denoted in blue. Abbreviations: HMGCR, 3-hydroxy-3-methylglutaryl (HMG) Coenzyme A reductase; PP, pyrophosphate; MD, menadione; UBIAD1, UbiA prenyltransferase domain-containing protein-1; SQLE/SM, squalene epoxidase also called SM; LSS, lanosterol synthase; PDP1, type I polyisoprenoid diphosphate phosphatase 1 also called PPAPDC2.
Paper: Synthesis, function, and regulation of sterol and nonsterol isoprenoids. Rebecca Faulkner, et al. Front Mol Biosci. 2022;9:1006822. PMC9579336, F1
Pathway figure: Synthesis, function, and regulation of sterol and nonsterol isoprenoids
